An enzyme class
Reactions measured:
- NADP+ + Coenzyme A + 4-Hydroxycinnamyl aldehyde <-> H+ + NADPH + 4-Coumaroyl-CoA
- NADP+ + Coenzyme A + Caffeic aldehyde <-> H+ + NADPH + Caffeoyl-CoA
- NADP+ + Coenzyme A + Coniferaldehyde <-> H+ + NADPH + Feruloyl-CoA
- NADP+ + Coenzyme A + Sinapoyl aldehyde <-> H+ + NADPH + Sinapoyl-CoA
- NADP+ + Coenzyme A + Cinnamaldehyde <-> H+ + NADPH + Cinnamoyl-CoA
- H+ + NADPH + 5-Hydroxyferuloyl-CoA <-> NADP+ + Coenzyme A + 5-Hydroxyconiferaldehyde

EC 1.2.1.44, cinnamoyl-CoA reductase (SABIO-RK enzyme)
Other names: cinnamaldehyde:NADP+ oxidoreductase (CoA-cinnamoylating); feruloyl-CoA reductase; cinnamoyl-coenzyme A reductase; ferulyl-CoA reductase; feruloyl coenzyme A reductase; p-hydroxycinnamoyl coenzyme A reductase; cinnamoyl-CoA:NADPH reductase
Class: Oxidoreductases > Acting on the aldehyde or oxo group of donors > With NAD(+) or NADP(+) as acceptor